(R)-canadine biosynthesis

Organisms with evidence: Corydalis cava
Source: PlantCyc 17.0

Reaction steps:
1. berberine + NADPH => 7,8-dihydroberberine + NADP+ (RXN-15640)
   enzyme: berberine reductase [Corydalis cava], gene not recorded. Note: The enzymatic activity converting berberine to (R)-canadine via the intermediate 7,8-dihydroberberine was observed in vitro in cell free extracts obtained from bulbs of Corydalis cava. The co-factor NADPH could only poorly be replaced by NADH. The enzymatic reaction appears to be freely reversible. In vivo feeding experiments with radioactive precursors confirmed the in vitro experiments, i.e. the formation of the (R)-configured tetrahydroprotoberberine via enantioselective reduction of the dehydro precursor 7,8-dihydroberberine.
2. 7,8-dihydroberberine + NADPH + H+ => (R)-canadine + NADP+ (RXN-15641)
   enzyme: 7,8-dihydroberberine reductase [Corydalis cava], gene not recorded. Note: The enzymatic activity converting berberine to (R)-canadine via the intermediate 7,8-dihydroberberine was observed in vitro in cell free extracts obtained from bulbs of Corydalis cava. The co-factor NADPH could only poorly be replaced by NADH. The enzymatic reaction appears to be freely reversible. In vivo feeding experiments with radioactive precursors confirmed the in vitro experiments, i.e. the formation of the (R)-configured tetrahydroprotoberberine via enantioselective reduction of the dehydro precursor 7,8-dihydroberberine.

Identifier: PWY-7522
Pathway class: Isoquinoline and Benzylisoquinoline Alkaloid Biosynthesis
Linked pathways: berberine -> berberine biosynthesis
Expected taxonomic range: Papaveraceae; Magnoliopsida
References: PMID 21659472, 16886913

Summary:
The occurrence of (R)-configured tetrahydroprotoberberine alkaloids such as (R)-canadine is very rare and has been reported only for a few species in the Papaveraceae family. The bulbs of Corydalis cava have been shown to be especially enriched with (R)-canadine which was the reason to choose this particular plant as useful resource for elucidating the respective biosynthesis. The tetrahydroberberine extracted from the tubers of Corydalis have been demonstrated their use as an relaxant when suffering from gastrointestinal dysfunctions and shown potential as therapeutics for functional dyspepsia [PMID 21659472]. The development of efficient drugs has high priority considering the about 15% of the western world population which are affected by this chronic disorder of the digestive tract [PMID 16886913]. Cell free extracts from bulbs of Corydalis cava have been used to carry out in vitro experiments to elucidate the formation of (R)-canadine. In addition, radioactive labelled precursors were administered to track the stepwise chemical conversion of the substrates in vivo. The experiments unequivocally showed that berberine was iteratively reduced via the intermediate 7,8-dihydroberberine to form (R)-canadine which disproved former notions about precursors with the same (R)-chirality. The second part of the reaction, i.e. the enantioselective reduction of the dehydro precursor 7,8-dihydroberberine yielding (R)-canadine appears to be the rate-limiting step of the pathway. Because the experiments were carried out with unpurified protein extracts it remains an open question whether or not one or more reductases are involved in the reaction.
